thiol:disulfide interchange protein DsbG
KEGG ortholog K03805
Symbol: dsbG

Functional classification:
- KEGG Orthology (KO) > Brite Hierarchies > Protein families: genetic information processing > Chaperones and folding catalysts
- Chaperones and folding catalysts > Protein folding catalysts > Protein disulfide isomerase

Genes in model organisms:
- Escherichia coli K-12 MG1655: dsbG
- Pseudomonas aeruginosa PAO1: dsbG

Cross-references:
- COG: COG1651

References:
- Depuydt M et al. A periplasmic reducing system protects single cysteine residues from oxidation. Science 326:1109-11 (2009) PMID:19965429
